Indoleamine 2,3-dioxygenase regulates anti-tumor immunity in lung cancer by metabolic reprogramming of immune cells in the tumor microenvironment
Indoleamine 2,3-dioxygenase regulates anti-tumor immunity in lung cancer by metabolic reprogramming of immune cells in the tumor microenvironment. Cara C. Schafer, et al. Oncotarget. 2016 Nov 15;7(46):75407-75424. PMC5340181, F7

A combination therapy of gemcitabine and a SOD mimetic inhibits IDO, GCN2, and mTOR pathway activation in IDO-expressing MDSCs and LLCs. This reverses immune suppression, reduces anti-tumor T cell exhaustion, and rescues mTOR activation in CD8+ T cells enabling their expansion and reprogramming towards a glycolytic state. Phosphorylation of S6 in CD8+ T cells licenses IFN-γ production necessary to elicit cytotoxic effects, diminishing tumor burden and restoring anti-tumor immunity.
